Acrolein (part 16 of 29)
Homo sapiens, Comparative Toxicogenomics Database, MeSH D000171

- Lipopolysaccharides promotes the reaction [Acrolein results in increased expression of MYD88 protein] (PMID 36055550)
- ST2825 inhibits the reaction [Acrolein promotes the reaction [Lipopolysaccharides results in increased expression of MYD88 protein]] (PMID 36055550)
- ST2825 inhibits the reaction [Acrolein results in increased expression of MYD88 protein] (PMID 36055550)
- ST2825 inhibits the reaction [Lipopolysaccharides promotes the reaction [Acrolein results in increased expression of MYD88 protein]] (PMID 36055550)
- [Acrolein co-treated with methacrylaldehyde co-treated with alpha-pinene co-treated with Ozone] results in increased expression of MYL6 mRNA (PMID 32699268)
- [Air Pollutants results in increased abundance of [Acrolein co-treated with methacrylaldehyde co-treated with alpha-pinene co-treated with Ozone]] which results in increased expression of MYL6 mRNA (PMID 32699268)
- [Acrolein co-treated with methacrylaldehyde co-treated with alpha-pinene co-treated with Ozone] results in increased oxidation of MYLK mRNA (PMID 32699268)
- [Air Pollutants results in increased abundance of [Acrolein co-treated with methacrylaldehyde co-treated with alpha-pinene co-treated with Ozone]] which results in increased oxidation of MYLK mRNA (PMID 32699268)
- [Acrolein co-treated with methacrylaldehyde co-treated with alpha-pinene co-treated with Ozone] results in increased oxidation of MYO10 mRNA (PMID 32699268)
- [Air Pollutants results in increased abundance of [Acrolein co-treated with methacrylaldehyde co-treated with alpha-pinene co-treated with Ozone]] which results in increased oxidation of MYO10 mRNA (PMID 32699268)
- [Acrolein co-treated with methacrylaldehyde co-treated with Ozone] results in increased oxidation of MYO19 mRNA (PMID 32845096)
- [Acrolein co-treated with methacrylaldehyde co-treated with alpha-pinene co-treated with Ozone] results in increased expression of MYO1C mRNA (PMID 32699268)
- [Air Pollutants results in increased abundance of [Acrolein co-treated with methacrylaldehyde co-treated with alpha-pinene co-treated with Ozone]] which results in increased expression of MYO1C mRNA (PMID 32699268)
- [Acrolein co-treated with methacrylaldehyde co-treated with Ozone] results in increased expression of MYO1D mRNA (PMID 32845096)
- [Acrolein co-treated with methacrylaldehyde co-treated with alpha-pinene co-treated with Ozone] results in decreased expression of MYO9B mRNA (PMID 32699268)
- [Air Pollutants results in increased abundance of [Acrolein co-treated with methacrylaldehyde co-treated with alpha-pinene co-treated with Ozone]] which results in decreased expression of MYO9B mRNA (PMID 32699268)
- [Acrolein co-treated with methacrylaldehyde co-treated with alpha-pinene co-treated with Ozone] results in increased oxidation of NAA10 mRNA (PMID 32699268)
- [Air Pollutants results in increased abundance of [Acrolein co-treated with methacrylaldehyde co-treated with alpha-pinene co-treated with Ozone]] which results in increased oxidation of NAA10 mRNA (PMID 32699268)
- [Acrolein co-treated with methacrylaldehyde co-treated with alpha-pinene co-treated with Ozone] results in increased expression of NAA38 mRNA (PMID 32699268)
- [Air Pollutants results in increased abundance of [Acrolein co-treated with methacrylaldehyde co-treated with alpha-pinene co-treated with Ozone]] which results in increased expression of NAA38 mRNA (PMID 32699268)
- [Acrolein co-treated with methacrylaldehyde co-treated with alpha-pinene co-treated with Ozone] results in increased expression of NAA50 mRNA (PMID 32699268)
- [Acrolein co-treated with methacrylaldehyde co-treated with Ozone] results in increased expression of NAA50 mRNA (PMID 32845096)
- [Air Pollutants results in increased abundance of [Acrolein co-treated with methacrylaldehyde co-treated with alpha-pinene co-treated with Ozone]] which results in increased expression of NAA50 mRNA (PMID 32699268)
- [Acrolein co-treated with methacrylaldehyde co-treated with alpha-pinene co-treated with Ozone] results in decreased expression of NABP1 mRNA (PMID 32699268)
- [Air Pollutants results in increased abundance of [Acrolein co-treated with methacrylaldehyde co-treated with alpha-pinene co-treated with Ozone]] which results in decreased expression of NABP1 mRNA (PMID 32699268)
- [Acrolein co-treated with methacrylaldehyde co-treated with alpha-pinene co-treated with Ozone] results in increased expression of NACA mRNA (PMID 32699268)
- [Air Pollutants results in increased abundance of [Acrolein co-treated with methacrylaldehyde co-treated with alpha-pinene co-treated with Ozone]] which results in increased expression of NACA mRNA (PMID 32699268)
- [Acrolein co-treated with methacrylaldehyde co-treated with alpha-pinene co-treated with Ozone] results in decreased expression of NACC2 mRNA (PMID 32699268)
- [Air Pollutants results in increased abundance of [Acrolein co-treated with methacrylaldehyde co-treated with alpha-pinene co-treated with Ozone]] which results in decreased expression of NACC2 mRNA (PMID 32699268)
- [Acrolein co-treated with methacrylaldehyde co-treated with alpha-pinene co-treated with Ozone] results in decreased expression of NADK2 mRNA (PMID 32699268)
- [Air Pollutants results in increased abundance of [Acrolein co-treated with methacrylaldehyde co-treated with alpha-pinene co-treated with Ozone]] which results in decreased expression of NADK2 mRNA (PMID 32699268)
- [Acrolein co-treated with methacrylaldehyde co-treated with alpha-pinene co-treated with Ozone] results in increased expression of NARS1 mRNA (PMID 32699268)
- [Air Pollutants results in increased abundance of [Acrolein co-treated with methacrylaldehyde co-treated with alpha-pinene co-treated with Ozone]] which results in increased expression of NARS1 mRNA (PMID 32699268)
- [Acrolein co-treated with methacrylaldehyde co-treated with alpha-pinene co-treated with Ozone] results in increased oxidation of NASP mRNA (PMID 32699268)
- [Air Pollutants results in increased abundance of [Acrolein co-treated with methacrylaldehyde co-treated with alpha-pinene co-treated with Ozone]] which results in increased oxidation of NASP mRNA (PMID 32699268)
- [Acrolein co-treated with methacrylaldehyde co-treated with alpha-pinene co-treated with Ozone] results in increased expression of NAT1 mRNA (PMID 32699268)
- [Air Pollutants results in increased abundance of [Acrolein co-treated with methacrylaldehyde co-treated with alpha-pinene co-treated with Ozone]] which results in increased expression of NAT1 mRNA (PMID 32699268)
- [Acrolein co-treated with methacrylaldehyde co-treated with Ozone] results in increased oxidation of NAV2 mRNA (PMID 32845096)
- [Acrolein co-treated with methacrylaldehyde co-treated with alpha-pinene co-treated with Ozone] results in increased oxidation of NBN mRNA (PMID 32699268)
- [Air Pollutants results in increased abundance of [Acrolein co-treated with methacrylaldehyde co-treated with alpha-pinene co-treated with Ozone]] which results in increased oxidation of NBN mRNA (PMID 32699268)
- [Acrolein co-treated with methacrylaldehyde co-treated with alpha-pinene co-treated with Ozone] results in increased expression of and results in increased oxidation of NBPF26 mRNA (PMID 32699268)
- [Air Pollutants results in increased abundance of [Acrolein co-treated with methacrylaldehyde co-treated with alpha-pinene co-treated with Ozone]] which results in increased expression of and results in increased oxidation of NBPF26 mRNA (PMID 32699268)
- [Acrolein co-treated with methacrylaldehyde co-treated with Ozone] results in increased oxidation of NBPF9 mRNA (PMID 32845096)
- [Acrolein co-treated with methacrylaldehyde co-treated with alpha-pinene co-treated with Ozone] results in increased oxidation of NCAPD2 mRNA (PMID 32699268)
- [Air Pollutants results in increased abundance of [Acrolein co-treated with methacrylaldehyde co-treated with alpha-pinene co-treated with Ozone]] which results in increased oxidation of NCAPD2 mRNA (PMID 32699268)
- Acrolein inhibits the reaction [Tetradecanoylphorbol Acetate affects the localization of NCF1 protein] (PMID 11246141)
- Acrolein inhibits the reaction [Tetradecanoylphorbol Acetate affects the localization of NCF2 protein] (PMID 11246141)
- [Acrolein co-treated with methacrylaldehyde co-treated with alpha-pinene co-treated with Ozone] results in decreased expression of NCL mRNA (PMID 32699268)
- [Air Pollutants results in increased abundance of [Acrolein co-treated with methacrylaldehyde co-treated with alpha-pinene co-treated with Ozone]] which results in decreased expression of NCL mRNA (PMID 32699268)
- [Acrolein co-treated with methacrylaldehyde co-treated with alpha-pinene co-treated with Ozone] results in decreased expression of NCOA2 mRNA (PMID 32699268)
- [Air Pollutants results in increased abundance of [Acrolein co-treated with methacrylaldehyde co-treated with alpha-pinene co-treated with Ozone]] which results in decreased expression of NCOA2 mRNA (PMID 32699268)
- [Acrolein co-treated with methacrylaldehyde co-treated with alpha-pinene co-treated with Ozone] results in decreased expression of NCOR1 mRNA (PMID 32699268)
- [Air Pollutants results in increased abundance of [Acrolein co-treated with methacrylaldehyde co-treated with alpha-pinene co-treated with Ozone]] which results in decreased expression of NCOR1 mRNA (PMID 32699268)
- [Acrolein co-treated with methacrylaldehyde co-treated with alpha-pinene co-treated with Ozone] results in decreased expression of and results in increased oxidation of NCOR2 mRNA (PMID 32699268)
- [Air Pollutants results in increased abundance of [Acrolein co-treated with methacrylaldehyde co-treated with alpha-pinene co-treated with Ozone]] which results in decreased expression of and results in increased oxidation of NCOR2 mRNA (PMID 32699268)
- [Acrolein co-treated with methacrylaldehyde co-treated with alpha-pinene co-treated with Ozone] results in increased expression of NDE1 mRNA (PMID 32699268)
- [Air Pollutants results in increased abundance of [Acrolein co-treated with methacrylaldehyde co-treated with alpha-pinene co-treated with Ozone]] which results in increased expression of NDE1 mRNA (PMID 32699268)
- [Acrolein co-treated with methacrylaldehyde co-treated with alpha-pinene co-treated with Ozone] results in increased oxidation of NDRG1 mRNA (PMID 32699268)
- [Air Pollutants results in increased abundance of [Acrolein co-treated with methacrylaldehyde co-treated with alpha-pinene co-treated with Ozone]] which results in increased oxidation of NDRG1 mRNA (PMID 32699268)
- [Acrolein co-treated with methacrylaldehyde co-treated with alpha-pinene co-treated with Ozone] results in increased expression of NDUFAF8 mRNA (PMID 32699268)
- [Air Pollutants results in increased abundance of [Acrolein co-treated with methacrylaldehyde co-treated with alpha-pinene co-treated with Ozone]] which results in increased expression of NDUFAF8 mRNA (PMID 32699268)
- [Acrolein co-treated with methacrylaldehyde co-treated with alpha-pinene co-treated with Ozone] results in increased expression of NDUFC1 mRNA (PMID 32699268)
- [Air Pollutants results in increased abundance of [Acrolein co-treated with methacrylaldehyde co-treated with alpha-pinene co-treated with Ozone]] which results in increased expression of NDUFC1 mRNA (PMID 32699268)
- [Acrolein co-treated with methacrylaldehyde co-treated with alpha-pinene co-treated with Ozone] results in increased expression of and results in increased oxidation of NDUFS1 mRNA (PMID 32699268)
- [Air Pollutants results in increased abundance of [Acrolein co-treated with methacrylaldehyde co-treated with alpha-pinene co-treated with Ozone]] which results in increased expression of and results in increased oxidation of NDUFS1 mRNA (PMID 32699268)
- [Acrolein co-treated with methacrylaldehyde co-treated with alpha-pinene co-treated with Ozone] results in increased expression of and results in increased oxidation of NEAT1 mRNA (PMID 32699268)
- [Acrolein co-treated with methacrylaldehyde co-treated with Ozone] results in increased expression of NEAT1 mRNA (PMID 32845096)
- [Air Pollutants results in increased abundance of [Acrolein co-treated with methacrylaldehyde co-treated with alpha-pinene co-treated with Ozone]] which results in increased expression of and results in increased oxidation of NEAT1 mRNA (PMID 32699268)
- [Acrolein co-treated with methacrylaldehyde co-treated with alpha-pinene co-treated with Ozone] results in decreased expression of NEDD1 mRNA (PMID 32699268)
- [Air Pollutants results in increased abundance of [Acrolein co-treated with methacrylaldehyde co-treated with alpha-pinene co-treated with Ozone]] which results in decreased expression of NEDD1 mRNA (PMID 32699268)
- [Acrolein co-treated with methacrylaldehyde co-treated with alpha-pinene co-treated with Ozone] results in decreased expression of NEDD4 mRNA (PMID 32699268)
- [Air Pollutants results in increased abundance of [Acrolein co-treated with methacrylaldehyde co-treated with alpha-pinene co-treated with Ozone]] which results in decreased expression of NEDD4 mRNA (PMID 32699268)
- [Acrolein co-treated with methacrylaldehyde co-treated with Ozone] results in increased expression of NEK3 mRNA (PMID 32845096)
- [Acrolein co-treated with methacrylaldehyde co-treated with alpha-pinene co-treated with Ozone] results in decreased expression of NEK6 mRNA (PMID 32699268)
- [Air Pollutants results in increased abundance of [Acrolein co-treated with methacrylaldehyde co-treated with alpha-pinene co-treated with Ozone]] which results in decreased expression of NEK6 mRNA (PMID 32699268)
- [Acrolein co-treated with methacrylaldehyde co-treated with alpha-pinene co-treated with Ozone] results in increased oxidation of NELFA mRNA (PMID 32699268)
- [Acrolein co-treated with methacrylaldehyde co-treated with Ozone] results in increased oxidation of NELFA mRNA (PMID 32845096)
- [Air Pollutants results in increased abundance of [Acrolein co-treated with methacrylaldehyde co-treated with alpha-pinene co-treated with Ozone]] which results in increased oxidation of NELFA mRNA (PMID 32699268)
- [Acrolein co-treated with methacrylaldehyde co-treated with alpha-pinene co-treated with Ozone] results in increased oxidation of NELFE mRNA (PMID 32699268)
- [Air Pollutants results in increased abundance of [Acrolein co-treated with methacrylaldehyde co-treated with alpha-pinene co-treated with Ozone]] which results in increased oxidation of NELFE mRNA (PMID 32699268)
- [Acrolein co-treated with methacrylaldehyde co-treated with alpha-pinene co-treated with Ozone] results in increased expression of and results in increased oxidation of NEURL4 mRNA (PMID 32699268)
- [Air Pollutants results in increased abundance of [Acrolein co-treated with methacrylaldehyde co-treated with alpha-pinene co-treated with Ozone]] which results in increased expression of and results in increased oxidation of NEURL4 mRNA (PMID 32699268)
- [Acrolein co-treated with methacrylaldehyde co-treated with alpha-pinene co-treated with Ozone] results in decreased expression of NF2 mRNA (PMID 32699268)
- [Air Pollutants results in increased abundance of [Acrolein co-treated with methacrylaldehyde co-treated with alpha-pinene co-treated with Ozone]] which results in decreased expression of NF2 mRNA (PMID 32699268)
- [Acrolein co-treated with methacrylaldehyde co-treated with alpha-pinene co-treated with Ozone] results in decreased expression of NFAT5 mRNA (PMID 32699268)
- [Air Pollutants results in increased abundance of [Acrolein co-treated with methacrylaldehyde co-treated with alpha-pinene co-treated with Ozone]] which results in decreased expression of NFAT5 mRNA (PMID 32699268)
- [Acrolein co-treated with methacrylaldehyde co-treated with alpha-pinene co-treated with Ozone] results in decreased expression of NFATC3 mRNA (PMID 32699268)
- [Acrolein co-treated with methacrylaldehyde co-treated with Ozone] results in decreased expression of NFATC3 mRNA (PMID 32845096)
- [Air Pollutants results in increased abundance of [Acrolein co-treated with methacrylaldehyde co-treated with alpha-pinene co-treated with Ozone]] which results in decreased expression of NFATC3 mRNA (PMID 32699268)
- 3,4-dihydroxyphenylethanol inhibits the reaction [Acrolein results in decreased expression of NFE2L1 mRNA] (PMID 20938484)
- 3,4-dihydroxyphenylethanol inhibits the reaction [Acrolein results in decreased expression of NFE2L1 protein] (PMID 20938484)
- [Acrolein co-treated with methacrylaldehyde co-treated with alpha-pinene co-treated with Ozone] results in increased oxidation of NFE2L2 mRNA (PMID 32699268)
- [Air Pollutants results in increased abundance of [Acrolein co-treated with methacrylaldehyde co-treated with alpha-pinene co-treated with Ozone]] which results in increased oxidation of NFE2L2 mRNA (PMID 32699268)
- lipoamide inhibits the reaction [Acrolein results in decreased expression of NFE2L2 protein] (PMID 18258206)
- NFE2L2 gene mutant form results in increased susceptibility to Acrolein (PMID 19608619)
- NFE2L2 protein affects the reaction [Curcumin analog results in decreased susceptibility to Acrolein] (PMID 23954767)
- NFE2L2 protein affects the reaction [Curcumin results in decreased susceptibility to Acrolein] (PMID 23954767)
- PRKCD protein promotes the reaction [Acrolein affects the localization of NFE2L2 protein] (PMID 18048804)
- rottlerin inhibits the reaction [Acrolein affects the localization of NFE2L2 protein] (PMID 18048804)
- Thioctic Acid inhibits the reaction [Acrolein results in decreased expression of NFE2L2 protein] (PMID 17197552, 18258206)
- [Acrolein co-treated with methacrylaldehyde co-treated with alpha-pinene co-treated with Ozone] results in decreased expression of NFIC mRNA (PMID 32699268)
- [Air Pollutants results in increased abundance of [Acrolein co-treated with methacrylaldehyde co-treated with alpha-pinene co-treated with Ozone]] which results in decreased expression of NFIC mRNA (PMID 32699268)
- Acrolein inhibits the reaction [TNF protein results in increased activity of NFKB1 protein] (PMID 15650393)
- Acrolein results in increased alkylation of and results in decreased activity of NFKB1 protein (PMID 17491020)
- Acrolein promotes the reaction [TNF protein results in increased expression of NFKBIA protein] (PMID 15650393)
- [Acrolein co-treated with methacrylaldehyde co-treated with alpha-pinene co-treated with Ozone] results in increased oxidation of NFKBIB mRNA (PMID 32699268)
- [Air Pollutants results in increased abundance of [Acrolein co-treated with methacrylaldehyde co-treated with alpha-pinene co-treated with Ozone]] which results in increased oxidation of NFKBIB mRNA (PMID 32699268)
- [Acrolein co-treated with methacrylaldehyde co-treated with alpha-pinene co-treated with Ozone] results in increased oxidation of NFKBIL1 mRNA (PMID 32699268)
- [Air Pollutants results in increased abundance of [Acrolein co-treated with methacrylaldehyde co-treated with alpha-pinene co-treated with Ozone]] which results in increased oxidation of NFKBIL1 mRNA (PMID 32699268)
- [Acrolein co-treated with methacrylaldehyde co-treated with alpha-pinene co-treated with Ozone] results in decreased expression of NFKBIZ mRNA (PMID 32699268)
- [Air Pollutants results in increased abundance of [Acrolein co-treated with methacrylaldehyde co-treated with alpha-pinene co-treated with Ozone]] which results in decreased expression of NFKBIZ mRNA (PMID 32699268)
- [Acrolein co-treated with methacrylaldehyde co-treated with alpha-pinene co-treated with Ozone] results in increased oxidation of NGFR mRNA (PMID 32699268)
- [Air Pollutants results in increased abundance of [Acrolein co-treated with methacrylaldehyde co-treated with alpha-pinene co-treated with Ozone]] which results in increased oxidation of NGFR mRNA (PMID 32699268)
- [Acrolein co-treated with methacrylaldehyde co-treated with alpha-pinene co-treated with Ozone] results in increased oxidation of NHERF1 mRNA (PMID 32699268)
- [Air Pollutants results in increased abundance of [Acrolein co-treated with methacrylaldehyde co-treated with alpha-pinene co-treated with Ozone]] which results in increased oxidation of NHERF1 mRNA (PMID 32699268)
- [Acrolein co-treated with methacrylaldehyde co-treated with alpha-pinene co-treated with Ozone] results in decreased expression of and results in increased oxidation of NIN mRNA (PMID 32699268)
- [Air Pollutants results in increased abundance of [Acrolein co-treated with methacrylaldehyde co-treated with alpha-pinene co-treated with Ozone]] which results in decreased expression of and results in increased oxidation of NIN mRNA (PMID 32699268)
- [Acrolein co-treated with methacrylaldehyde co-treated with alpha-pinene co-treated with Ozone] results in increased oxidation of NIPA2 mRNA (PMID 32699268)
- [Air Pollutants results in increased abundance of [Acrolein co-treated with methacrylaldehyde co-treated with alpha-pinene co-treated with Ozone]] which results in increased oxidation of NIPA2 mRNA (PMID 32699268)
- [Acrolein co-treated with methacrylaldehyde co-treated with alpha-pinene co-treated with Ozone] results in increased oxidation of NIPBL-DT mRNA (PMID 32699268)
- [Air Pollutants results in increased abundance of [Acrolein co-treated with methacrylaldehyde co-treated with alpha-pinene co-treated with Ozone]] which results in increased oxidation of NIPBL-DT mRNA (PMID 32699268)
- [Acrolein co-treated with methacrylaldehyde co-treated with alpha-pinene co-treated with Ozone] results in increased expression of NIT1 mRNA (PMID 32699268)
- [Air Pollutants results in increased abundance of [Acrolein co-treated with methacrylaldehyde co-treated with alpha-pinene co-treated with Ozone]] which results in increased expression of NIT1 mRNA (PMID 32699268)
- [Acrolein co-treated with methacrylaldehyde co-treated with alpha-pinene co-treated with Ozone] results in decreased expression of NKRF mRNA (PMID 32699268)
- [Air Pollutants results in increased abundance of [Acrolein co-treated with methacrylaldehyde co-treated with alpha-pinene co-treated with Ozone]] which results in decreased expression of NKRF mRNA (PMID 32699268)
- [Acrolein co-treated with methacrylaldehyde co-treated with alpha-pinene co-treated with Ozone] results in increased oxidation of NLN mRNA (PMID 32699268)
- [Air Pollutants results in increased abundance of [Acrolein co-treated with methacrylaldehyde co-treated with alpha-pinene co-treated with Ozone]] which results in increased oxidation of NLN mRNA (PMID 32699268)
- [Acrolein co-treated with methacrylaldehyde co-treated with alpha-pinene co-treated with Ozone] results in increased oxidation of NLRC5 mRNA (PMID 32699268)
- [Air Pollutants results in increased abundance of [Acrolein co-treated with methacrylaldehyde co-treated with alpha-pinene co-treated with Ozone]] which results in increased oxidation of NLRC5 mRNA (PMID 32699268)
- [Acrolein co-treated with methacrylaldehyde co-treated with alpha-pinene co-treated with Ozone] results in decreased expression of NLRP1 mRNA (PMID 32699268)
- [Air Pollutants results in increased abundance of [Acrolein co-treated with methacrylaldehyde co-treated with alpha-pinene co-treated with Ozone]] which results in decreased expression of NLRP1 mRNA (PMID 32699268)
- [Acrolein co-treated with methacrylaldehyde co-treated with alpha-pinene co-treated with Ozone] results in decreased expression of and results in increased oxidation of NLRP2 mRNA (PMID 32699268)
- [Air Pollutants results in increased abundance of [Acrolein co-treated with methacrylaldehyde co-treated with alpha-pinene co-treated with Ozone]] which results in decreased expression of and results in increased oxidation of NLRP2 mRNA (PMID 32699268)
- 3-methyladenine promotes the reaction [[Acrolein co-treated with Lipopolysaccharides] results in increased expression of NLRP3 protein] (PMID 30205151)
- 3-methyladenine promotes the reaction [Acrolein results in increased expression of NLRP3 protein] (PMID 34238121)
- Acetylcysteine inhibits the reaction [[Acrolein co-treated with Lipopolysaccharides] results in increased expression of NLRP3 protein] (PMID 30205151)
- Acetylcysteine inhibits the reaction [Acrolein results in increased expression of NLRP3 protein] (PMID 34238121, 36055550)
- Acetylcysteine inhibits the reaction [Lipopolysaccharides promotes the reaction [Acrolein results in increased expression of NLRP3 protein]] (PMID 36055550)
- [Acrolein co-treated with Lipopolysaccharides] results in increased expression of NLRP3 protein (PMID 30205151)
- Acrolein promotes the reaction [Lipopolysaccharides results in increased expression of NLRP3 protein] (PMID 36055550)
- Apigenin analog inhibits the reaction [Acrolein promotes the reaction [Lipopolysaccharides results in increased expression of NLRP3 protein]] (PMID 36055550)
- Apigenin analog inhibits the reaction [Lipopolysaccharides promotes the reaction [Acrolein results in increased expression of NLRP3 protein]] (PMID 36055550)
- Apigenin inhibits the reaction [Acrolein promotes the reaction [Lipopolysaccharides results in increased expression of NLRP3 protein]] (PMID 36055550)
- Apigenin inhibits the reaction [Lipopolysaccharides promotes the reaction [Acrolein results in increased expression of NLRP3 protein]] (PMID 36055550)
- Lipopolysaccharides promotes the reaction [Acrolein results in increased expression of NLRP3 protein] (PMID 36055550)
- Rotenone promotes the reaction [[Acrolein co-treated with Lipopolysaccharides] results in increased expression of NLRP3 protein] (PMID 30205151)
- Sirolimus inhibits the reaction [[Acrolein co-treated with Lipopolysaccharides] results in increased expression of NLRP3 protein] (PMID 30205151)
- [Acrolein co-treated with methacrylaldehyde co-treated with alpha-pinene co-treated with Ozone] results in decreased expression of NOC3L mRNA (PMID 32699268)
- [Air Pollutants results in increased abundance of [Acrolein co-treated with methacrylaldehyde co-treated with alpha-pinene co-treated with Ozone]] which results in decreased expression of NOC3L mRNA (PMID 32699268)
- [Acrolein co-treated with methacrylaldehyde co-treated with alpha-pinene co-treated with Ozone] results in increased oxidation of NOL10 mRNA (PMID 32699268)
- [Air Pollutants results in increased abundance of [Acrolein co-treated with methacrylaldehyde co-treated with alpha-pinene co-treated with Ozone]] which results in increased oxidation of NOL10 mRNA (PMID 32699268)
- [Acrolein co-treated with methacrylaldehyde co-treated with alpha-pinene co-treated with Ozone] results in increased oxidation of NOL6 mRNA (PMID 32699268)
- [Air Pollutants results in increased abundance of [Acrolein co-treated with methacrylaldehyde co-treated with alpha-pinene co-treated with Ozone]] which results in increased oxidation of NOL6 mRNA (PMID 32699268)
- [Acrolein co-treated with methacrylaldehyde co-treated with alpha-pinene co-treated with Ozone] results in decreased expression of NOL8 mRNA (PMID 32699268)
- [Air Pollutants results in increased abundance of [Acrolein co-treated with methacrylaldehyde co-treated with alpha-pinene co-treated with Ozone]] which results in decreased expression of NOL8 mRNA (PMID 32699268)
- [Acrolein co-treated with methacrylaldehyde co-treated with alpha-pinene co-treated with Ozone] results in increased oxidation of NOLC1 mRNA (PMID 32699268)
- [Acrolein co-treated with methacrylaldehyde co-treated with Ozone] results in increased oxidation of NOLC1 mRNA (PMID 32845096)
- [Air Pollutants results in increased abundance of [Acrolein co-treated with methacrylaldehyde co-treated with alpha-pinene co-treated with Ozone]] which results in increased oxidation of NOLC1 mRNA (PMID 32699268)
- [Acrolein co-treated with methacrylaldehyde co-treated with alpha-pinene co-treated with Ozone] results in increased oxidation of NONO mRNA (PMID 32699268)
- [Air Pollutants results in increased abundance of [Acrolein co-treated with methacrylaldehyde co-treated with alpha-pinene co-treated with Ozone]] which results in increased oxidation of NONO mRNA (PMID 32699268)
- [Acrolein co-treated with methacrylaldehyde co-treated with alpha-pinene co-treated with Ozone] results in increased oxidation of NOP14 mRNA (PMID 32699268)
- [Air Pollutants results in increased abundance of [Acrolein co-treated with methacrylaldehyde co-treated with alpha-pinene co-treated with Ozone]] which results in increased oxidation of NOP14 mRNA (PMID 32699268)
- [Acrolein co-treated with methacrylaldehyde co-treated with alpha-pinene co-treated with Ozone] results in increased oxidation of NOP2 mRNA (PMID 32699268)
- [Air Pollutants results in increased abundance of [Acrolein co-treated with methacrylaldehyde co-treated with alpha-pinene co-treated with Ozone]] which results in increased oxidation of NOP2 mRNA (PMID 32699268)
- [Acrolein co-treated with methacrylaldehyde co-treated with alpha-pinene co-treated with Ozone] results in increased oxidation of NOP56 mRNA (PMID 32699268)
- [Air Pollutants results in increased abundance of [Acrolein co-treated with methacrylaldehyde co-treated with alpha-pinene co-treated with Ozone]] which results in increased oxidation of NOP56 mRNA (PMID 32699268)
- [Acrolein co-treated with methacrylaldehyde co-treated with alpha-pinene co-treated with Ozone] results in decreased expression of NORAD mRNA (PMID 32699268)
